HMGXB3
Organism: Homo sapiens
Identifier: Q12766
Protein name: HMG domain-containing protein 3

Regulation collected from pathway and interaction resources:
- AR (Androgen receptor) regulates transcription of HMGXB3 [HTRIdb; PMID 20610535]

Intercellular roles and location: intracellular